SynGO synapse annotation of Ddx3x
Organism: Rattus norvegicus
Type: Gene Ontology causal activity model
Rationale: Figure 4c: confocal imaging of immunofluorescence labeling for DEAD box 3 (DDX3X), surface-GluR1 (GRIA1) and PSD-95 (DLG4) in cultured hippocampal neurons showed localization of DEAD box 3 to the postsynaptic density.. Experimental description: M&M: "Hippocampal sandwich cultures with glial feeders were used. Briefly, hippocampi were dissected from E18 rat embryos and dissociated using trypsin (0.25%) and trituration." antibody: "the anti-Dead Box 3 antibody was a gift from Dr. Wayne Sossin (McGill University, Montreal, Canada)"

Annotated activities:
1. activity of Ddx3x [cell-based assay, confocal microscopy, direct assay, immunodetection assay: PMID 20131911]
   occurs in: postsynaptic density (part of glutamatergic synapse (part of hippocampal formation)) [PMID 20131911]

Gene products: Ddx3x